Caption: TGFβ signaling is activated through BMP or TGFβ ligands. Ligands bind the TGFβ receptor II (TβR-II) which recruits and phosphorylates TGFβ receptor I (TβR-I). In the canonical TGFβ pathway, TβR-I phosphorylates regulated SMAD (R-SMAD), SMAD2 and 3, or SMAD1, 5, and 8. SMAD4 forms a heterotrimeric complex with R-SMAD. Once translocated to the nucleus, SMAD proteins interact with transcription factors (TF) and a co-activator/co-repressor to regulate gene transcription. Signaling is stopped through inhibitory SMADs (I-SMAD), SMAD6 and 7, with the help of SMAD ubiquitination regulatory factors (Smurfs) 1 and 2. Phosphatase PP2A dephosphorylates receptors to stop the signal. Non-canonical TGFβ signaling regroups MAPKs including Erk, p38, JNK, PI3k/Akt, and the small GTPase pathway.
Paper: SMAD4 and the TGFβ Pathway in Patients with Pancreatic Ductal Adenocarcinoma. Julie Dardare, et al. Int J Mol Sci. 2020 May;21(10):3534. PMC7278913, F1
Pathway figure: TGFB signaling is activated through BMP or TGFB ligands
